Organism: Rickettsia typhi (strain ATCC VR-144 / Wilmington)

Member: Glycerol-3-phosphate dehydrogenase [NAD(P)+], gene gpsA (RT0429), UniProt Q68WT6, EC 1.1.1.94
  dihydroxyacetone phosphate + NADH + H(+) => sn-glycerol 3-phosphate + NAD(+) [RHEA:11092]
  dihydroxyacetone phosphate + NADPH + H(+) => sn-glycerol 3-phosphate + NADP(+) [RHEA:11096]
  Location: Cytoplasm
  Evidence for the pathway: by sequence model

Pathway: glycerophospholipid metabolism (membrane lipid metabolism) in Rickettsia typhi (strain ATCC VR-144 / Wilmington).
